SPG7 (spastic paraplegia 7 (pure and complicated autosomal recessive))
Signalling relations curated in SPIKE. Organism: Homo sapiens.

Interacts with: PLSCR1 (IP) [PMID 16713569]; RIF1 (Y2H) [PMID 17145710]; MDFI (IP) [PMID 16713569]; TRIM28 (IP) [PMID 16169070]; KRTAP4-12 (IP) [PMID 16713569]; RALY (IP) [PMID 16713569]